Equation: beta-L-arabinofuranosyl-(1->2)-beta-L-arabinofuranose + H2O = 2 beta-L-arabinofuranose
Left side:
- beta-L-arabinofuranosyl-(1->2)-beta-L-arabinofuranose [β-L-arabinofuranosyl-(1→2)-β-L-arabinofuranose]: CHEBI:73180; formula C10H18O9, charge 0; SMILES OC[C@@H]1O[C@H](O[C@@H]2[C@@H](O)[C@H](CO)O[C@@H]2O)[C@H](O)[C@H]1O
- H2O [water]: CHEBI:15377; formula H2O, charge 0; SMILES O
Right side:
- 2 x beta-L-arabinofuranose [β-L-arabinofuranose]: CHEBI:28272; formula C5H10O5, charge 0; SMILES OC[C@@H]1O[C@H](O)[C@H](O)[C@H]1O
Reaction SMILES (left to right): OC[C@@H]1O[C@H](O[C@@H]2[C@@H](O)[C@H](CO)O[C@@H]2O)[C@H](O)[C@H]1O.[H]O[H]>>OC[C@@H]1O[C@H](O)[C@H](O)[C@H]1O.OC[C@@H]1O[C@H](O)[C@H](O)[C@H]1O
Status: approved, chemically balanced.

Enzymes curated in Swiss-Prot (1 proteins, 1 organisms):
- Bifidobacterium longum subsp. longum (strain ATCC 15707 / DSM 20219 / JCM 1217 / NCTC 11818 / E194b): hypBA1 (E8MGH8; experimental; PMID:24385433)

Literature: PMID:24385433

Enzyme classification: EC 3.2.1.185, non-reducing end beta-L-arabinofuranosidase
Gene Ontology function: GO:0102478 beta-L-arabinofuranosidase activity
Cross-references: MetaCyc RXN-14089; KEGG R10346
Rhea entry RHEA:36051.
